Curated chemical-gene interactions, Comparative Toxicogenomics Database
Organism: organism not stated

The compound binds to protein:
- OPRK1, SIGMAR1 (PMID 3744788)
- OPRM1 (PMID 12350293)

The compound results in decreased susceptibility to protein:
- POMC (PMID 6329457)
- VIP (PMID 9920454)

The compound results in decreased activity of protein:
- OPRM1 (PMID 10070497)

Interactions in context:
- the compound inhibits the reaction [Morphine inhibits the reaction [AGT protein alternative form results in increased expression of AVP protein]] (PMID 6262492)
- the compound inhibits the reaction [POMC protein alternative form inhibits the reaction [AGT protein alternative form results in increased expression of AVP protein]] (PMID 6262492)
- the compound binds to and results in decreased activity of OPRK1 protein (PMID 8267194)
- the compound binds to and results in decreased activity of OPRM1 protein (PMID 10988119, 11413242, 8267194)
- [[the compound binds to and results in decreased activity of OPRM1 protein] which co-treated with Morphine] affects the localization of Guanosine 5'-O-(3-Thiotriphosphate) (PMID 11413242)
- the compound inhibits the reaction [Fentanyl results in increased activity of OPRM1 protein] (PMID 35072756)
- the compound inhibits the reaction [Morphine inhibits the reaction [OXT protein results in increased abundance of Nitrates]] (PMID 9151298)
- the compound inhibits the reaction [Morphine inhibits the reaction [OXT protein results in increased abundance of Nitrites]] (PMID 9151298)
- the compound inhibits the reaction [Morphine results in decreased susceptibility to OXT protein] (PMID 1315136)
- the compound affects the reaction [Morphine results in increased expression of PLAT mRNA] (PMID 16619846)
- the compound affects the reaction [Morphine results in increased expression of PLAT protein] (PMID 16619846)
- the compound inhibits the reaction [POMC protein alternative form results in increased abundance of Calcium] (PMID 6193972)

Effects on cell and tissue processes:
- the compound inhibits the reaction [Morphine results in decreased chemical synaptic transmission], in Ganglia, Sympathetic (PMID 6258392)
- the compound inhibits the reaction [IL3 protein results in increased histamine secretion mediated by immunoglobulin], in Leukocytes, Cells, Cultured (PMID 9372312)
- the compound inhibits the reaction [Morphine inhibits the reaction [CCL3 protein results in increased leukocyte chemotaxis]], in Monocytes (PMID 9629232)
- the compound inhibits the reaction [N-Formylmethionine Leucyl-Phenylalanine results in increased leukocyte chemotaxis], in Granulocytes, Cells, Cultured (PMID 7909619)
- the compound results in decreased leukocyte chemotaxis, in Granulocytes, Cells, Cultured (PMID 7909619)
- the compound results in increased regulation of blood pressure, in Blood Vessels (PMID 7211553)
- the compound inhibits the reaction [PDYN protein results in decreased vasoconstriction], in Ear, Arteries (PMID 2987744)

Compound: Naloxone (MeSH D009270)
